Pathway: alpha-ribazole biosynthesis
Organism: Shigella flexneri serotype 5b (strain 8401)

Class: Nucleoside biosynthesis

Sub-pathway: alpha-ribazole from 5,6-dimethylbenzimidazole
Step 1 of 2: Nicotinate-nucleotide--dimethylbenzimidazole phosphoribosyltransferase, gene cobT (SFV_2063), UniProt Q0T3C4, EC 2.4.2.21
  5,6-dimethylbenzimidazole + nicotinate beta-D-ribonucleotide = alpha-ribazole 5'-phosphate + nicotinate + H(+) [RHEA:11196]
  Function: Catalyzes the synthesis of alpha-ribazole-5'-phosphate from nicotinate mononucleotide (NAMN) and 5,6-dimethylbenzimidazole (DMB).
  Evidence for the pathway: by sequence model
